Text mining of the figure suggests these Homo sapiens genes: LOX, SMAD3, SMAD2, GRB2, SMAD4, RHOA

Caption: Schematic depicting the canonical and noncanonical TGF-β signaling systems activated during mammary tumorigenesis. Transmembrane signaling by TGF-β is stimulated upon its binding and activation of the Ser/Thr protein kinase receptors, TβR-I and TβR-II. The physical interaction of TGF-β with either TβR-III or TβR-II facilitates the recruitment and transphosphorylation of TβR-I, resulting in its activation and subsequent phosphorylation of the receptor-activated Smads, Smad2 and Smad3. Once activated, Smad2/3 form heterocomplexes with Smad4 and translocate to the nucleus to regulate the expression of TGF-β-responsive genes in concert with an ever expanding list of transcriptional coactivators and repressors. This branch of the bifurcated TGF-β signaling system represents the “canonical” or “Smad2/3-dependent” TGF-β pathway, which is the predominant pathway coupled to cytostasis and activated by TGF-β in normal MECs (left panel). Alternatively, TGF-β also activates a variety of “noncanonical” or “Smad2/3-independent” effectors, including Par6, NF-κB, ILK, FAK, Src, Rho-family GTPases, MAP kinases, and the PI3K:AKT:mTOR signaling axis (right panel). During EMT and mammary tumorigenesis, the balance between canonical and noncanonical TGF-β signaling systems becomes distorted and favors coupling to noncanonical effector systems, an event that manifests the “TGF-β Paradox” and the initiation of EMT, invasion, and metastasis. These events are further exacerbated by elevated deposition and eventual cross-linking of ECM molecules within tumor microenvironments (LOX, right panel), an event that promotes tumor rigidity and the activation of mechanotransduction pathways operant in amplifying noncanonical TGF-β signaling and its oncogenic activities in mammary tumors. See text for additional details.
Paper: Noncanonical TGF-β Signaling During Mammary Tumorigenesis. Jenny G. Parvani, et al. J Mammary Gland Biol Neoplasia. ;16(2):127-146. PMC3723114, F1
Pathway figure: Canonical and noncanonical TGFB signaling systems activated during mammary tumorigenesis
